Curated chemical-gene interactions, Comparative Toxicogenomics Database (part 2 of 5)
Organism: Rattus norvegicus

- [Fructose results in increased expression of NOS2 protein] which results in increased chemical synthesis of the compound (PMID 10090849)
- [Gentamicins results in increased expression of NOS2 protein] which results in increased abundance of the compound (PMID 17312373)
- [Indomethacin results in increased activity of NOS2 protein] which results in increased chemical synthesis of the compound (PMID 16944022)
- [Isoproterenol results in increased expression of NOS2] which results in increased chemical synthesis of the compound (PMID 27174236)
- Lipopolysaccharides promotes the reaction [NOS2 protein results in increased chemical synthesis of the compound] (PMID 17448908)
- [Lipopolysaccharides results in increased expression of and results in increased activity of NOS2 protein] which results in increased chemical synthesis of the compound (PMID 9530173)
- [Lipopolysaccharides results in increased expression of NOS2 protein] which results in increased chemical synthesis of the compound (PMID 12133974, 17651055, 18550010)
- natakalim inhibits the reaction [[Isoproterenol results in increased expression of NOS2] which results in increased chemical synthesis of the compound] (PMID 27174236)
- the compound deficiency inhibits the reaction [Formaldehyde results in increased expression of NOS2 mRNA] (PMID 21983654)
- NOS2 protein affects the reaction [Adenosine Triphosphate results in increased abundance of the compound] (PMID 21464294)
- NOS2 protein results in increased abundance of the compound (PMID 9743513)
- [NOS2 protein results in increased abundance of the compound] which results in increased expression of TP53 protein (PMID 9743513)
- NOS2 protein results in increased chemical synthesis of the compound (PMID 12612912, 17448908, 18838107)
- [NOS2 protein results in increased chemical synthesis of the compound] which results in decreased susceptibility to endothelium-dependent hyperpolarization factor (PMID 20035746)
- [notoginsenoside R1 results in increased phosphorylation of and results in increased activity of NOS2 protein] which results in increased chemical synthesis of the compound (PMID 26045775)
- [Ozone results in increased expression of NOS2 protein] which results in increased chemical synthesis of the compound (PMID 10022268, 7705308, 8652180)
- pyrrolidine dithiocarbamic acid inhibits the reaction [[Ozone results in increased expression of NOS2 protein] which results in increased chemical synthesis of the compound] (PMID 9788894)
- Resveratrol inhibits the reaction [[Lipopolysaccharides results in increased expression of NOS2 protein] which results in increased chemical synthesis of the compound] (PMID 17651055)
- Resveratrol inhibits the reaction [[Taurocholic Acid results in increased expression of NOS2 protein] which results in increased abundance of the compound] (PMID 16389574)
- [S100B protein results in increased expression of NOS2 protein] which results in increased abundance of the compound (PMID 16376947)
- [Taurocholic Acid results in increased expression of NOS2 protein] which results in increased abundance of the compound (PMID 16389574)
- wuzi yanzong analog inhibits the reaction [[Lipopolysaccharides results in increased expression of NOS2 protein] which results in increased chemical synthesis of the compound] (PMID 21893401)
- Enalapril inhibits the reaction [the compound deficiency results in decreased expression of NOS3 protein] (PMID 16197366)
- Hydrochlorothiazide inhibits the reaction [the compound deficiency results in decreased expression of NOS3 protein] (PMID 16197366)
- the compound deficiency inhibits the reaction [Formaldehyde results in increased expression of NOS3 mRNA] (PMID 21983654)
- NOS3 protein results in increased chemical synthesis of the compound (PMID 15207323)
- [Sildenafil Citrate results in increased expression of NOS3 protein] which results in increased secretion of the compound (PMID 19845545)
- Thioacetamide promotes the reaction [NOS3 protein results in increased chemical synthesis of the compound] (PMID 15207323)
- Losartan inhibits the reaction [the compound deficiency results in increased expression of NPPA mRNA] (PMID 12198334)
- Hydralazine inhibits the reaction [the compound deficiency results in increased expression of NPPB mRNA] (PMID 16326922)
- Hydrochlorothiazide inhibits the reaction [the compound deficiency results in increased expression of NPPB mRNA] (PMID 16326922)
- Losartan inhibits the reaction [the compound deficiency results in increased expression of NPPB mRNA] (PMID 12198334)
- PDE5A protein affects the susceptibility to the compound (PMID 19374906)
- the compound affects the reaction [Ditiocarb results in increased expression of PLA2G4A mRNA] (PMID 16603213)
- the compound affects the reaction [Ditiocarb results in increased expression of PLA2G4A protein] (PMID 16603213)
- POMC protein results in decreased abundance of the compound (PMID 11193135, 11703388)
- [Bezafibrate binds to and results in increased activity of PPARA protein] which results in increased abundance of the compound (PMID 16054168)
- [Clofibrate binds to and results in increased activity of PPARA protein] which results in increased abundance of the compound (PMID 16054168)
- the compound deficiency inhibits the reaction [Clofibrate results in increased expression of PPARA protein] (PMID 15018640)
- [1,1-bis(3'-indolyl)-1-(4-trifluoromethylphenyl)methane binds to and results in increased activity of PPARG protein] inhibits the reaction [Manganese results in increased chemical synthesis of the compound] (PMID 18041089)
- the compound deficiency promotes the reaction [Brimonidine Tartrate affects the localization of PRKCA protein] (PMID 12388232)
- the compound deficiency inhibits the reaction [Brimonidine Tartrate affects the localization of PRKCD protein] (PMID 12388232)
- the compound deficiency inhibits the reaction [Formaldehyde results in increased expression of PTGS1 mRNA] (PMID 21983654)
- [Ouabain results in increased expression of PTGS2 protein] which results in increased chemical synthesis of the compound (PMID 18976649)
- [Lipopolysaccharides results in increased activity of RAF1 protein] which results in decreased secretion of the compound (PMID 19039081)
- Hydralazine inhibits the reaction [the compound deficiency results in increased expression of RAMP2 protein] (PMID 16326922)
- Hydrochlorothiazide inhibits the reaction [the compound deficiency results in increased expression of RAMP2 protein] (PMID 16326922)
- Hydralazine inhibits the reaction [the compound deficiency results in increased expression of RAMP3 protein] (PMID 16326922)
- Hydrochlorothiazide inhibits the reaction [the compound deficiency results in increased expression of RAMP3 protein] (PMID 16326922)
- Nebivolol inhibits the reaction [the compound deficiency results in increased expression of REN protein] (PMID 12806161)
- [the compound deficiency co-treated with Sodium Chloride, Dietary] results in increased expression of REN protein (PMID 7541960)
- the compound deficiency affects the localization of and results in increased activity of RHOA protein (PMID 14732730)
- Bosentan inhibits the reaction [the compound results in decreased expression of SFTPA1 mRNA] (PMID 15640287)
- PD 156707 inhibits the reaction [the compound results in decreased expression of SFTPA1 mRNA] (PMID 15640287)
- Bosentan inhibits the reaction [the compound results in decreased expression of SFTPB mRNA] (PMID 15640287)
- PD 156707 inhibits the reaction [the compound results in decreased expression of SFTPB mRNA] (PMID 15640287)
- Bosentan inhibits the reaction [the compound results in decreased expression of SFTPC mRNA] (PMID 15640287)
- PD 156707 inhibits the reaction [the compound results in decreased expression of SFTPC mRNA] (PMID 15640287)
- the compound inhibits the reaction [SLC4A2 protein promotes the reaction [Cyclic AMP results in increased transport of Bicarbonates]] (PMID 12612912)
- the compound results in increased activity of [SMAD4 protein binds to SMAD3 protein] (PMID 15949472)
- [SMAD4 protein co-treated with SMAD3 protein] affects the susceptibility to the compound (PMID 15949472)
- the compound deficiency inhibits the reaction [Formaldehyde results in increased expression of SOD1 mRNA] (PMID 21983654)
- 1H-(1,2,4)oxadiazolo(4,3-a)quinoxalin-1-one inhibits the reaction [[2,2'-(hydroxynitrosohydrazono)bis-ethanamine results in increased abundance of the compound] which results in increased expression of and results in increased activity of SOD2 protein] (PMID 14996425)
- 1H-(1,2,4)oxadiazolo(4,3-a)quinoxalin-1-one inhibits the reaction [[2,2'-(hydroxynitrosohydrazono)bis-ethanamine results in increased abundance of the compound] which results in increased expression of SOD2 mRNA] (PMID 14996425)
- [2,2'-(hydroxynitrosohydrazono)bis-ethanamine results in increased abundance of the compound] which results in increased expression of and results in increased activity of SOD2 protein (PMID 14996425)
- [2,2'-(hydroxynitrosohydrazono)bis-ethanamine results in increased abundance of the compound] which results in increased expression of SOD2 mRNA (PMID 14996425)
- Dactinomycin inhibits the reaction [[2,2'-(hydroxynitrosohydrazono)bis-ethanamine results in increased abundance of the compound] which results in increased expression of SOD2 mRNA] (PMID 14996425)
- the compound deficiency inhibits the reaction [Formaldehyde results in increased expression of SOD2 mRNA] (PMID 21983654)
- [S-Nitroso-N-Acetylpenicillamine results in increased abundance of the compound] which results in increased expression of and results in increased activity of SOD2 protein (PMID 14996425)
- [S-Nitroso-N-Acetylpenicillamine results in increased abundance of the compound] which results in increased expression of SOD2 mRNA (PMID 14996425)
- tempol inhibits the reaction [the compound deficiency results in increased expression of SOD2 protein] (PMID 15925750)
- candesartan inhibits the reaction [the compound deficiency results in increased expression of TGFB1 mRNA] (PMID 16778335)
- the compound inhibits the reaction [Paraquat results in increased expression of TGFB1 protein] (PMID 15820443)
- candesartan inhibits the reaction [the compound deficiency results in decreased expression of THBD protein] (PMID 16778335)
- Hydralazine inhibits the reaction [the compound deficiency results in decreased expression of THBD protein] (PMID 16778335)
- 7-(2-(4-(4-nitrobenzene)piperazinyl)ethyl)-1,3-dimethylxanthine inhibits the reaction [TNF protein results in increased abundance of the compound] (PMID 16754782)
- Acetylcysteine inhibits the reaction [the compound deficiency results in increased expression of TNF protein] (PMID 15451797)
- KMUP 1 inhibits the reaction [TNF protein results in increased abundance of the compound] (PMID 16754782)
- TNF protein affects the reaction [Lipopolysaccharides results in increased secretion of the compound] (PMID 15485488)
- TNF protein results in increased abundance of the compound (PMID 16754782)
- zaprinast inhibits the reaction [TNF protein results in increased abundance of the compound] (PMID 16754782)
- [7-nitroindazole results in decreased chemical synthesis of the compound] inhibits the reaction [Paraquat results in increased phosphorylation of TP53 protein] (PMID 20478973)
- [S-Nitrosoglutathione results in increased abundance of the compound] which results in increased expression of TP53 protein (PMID 8982730)
- UCN protein results in increased abundance of the compound (PMID 20237592)
- VEGFA protein results in increased secretion of the compound (PMID 16733097)

Effects on cell and tissue processes:
- [manganese chloride promotes the reaction [[TNF protein co-treated with IFNG protein] promotes the reaction [NOS2 protein results in increased chemical synthesis of the compound]]] which results in increased activation of cysteine-type endopeptidase activity involved in apoptotic process, in PC12 Cells (PMID 16168523)
- [Manganese promotes the reaction [[TNF protein co-treated with IFNG protein] promotes the reaction [NOS2 protein results in increased chemical synthesis of the compound]]] which results in increased activation of cysteine-type endopeptidase activity involved in apoptotic process, in PC12 Cells (PMID 16168523)
- NFKBIA protein affects the reaction [[manganese chloride promotes the reaction [[TNF protein co-treated with IFNG protein] promotes the reaction [NOS2 protein results in increased chemical synthesis of the compound]]] which results in increased activation of cysteine-type endopeptidase activity involved in apoptotic process], in PC12 Cells (PMID 16168523)
- NFKBIA protein affects the reaction [[Manganese promotes the reaction [[TNF protein co-treated with IFNG protein] promotes the reaction [NOS2 protein results in increased chemical synthesis of the compound]]] which results in increased activation of cysteine-type endopeptidase activity involved in apoptotic process], in PC12 Cells (PMID 16168523)
- [2,2'-(hydroxynitrosohydrazono)bis-ethanamine results in increased abundance of the compound] which results in increased apoptotic DNA fragmentation, in Liver, Cell Line, Tumor (PMID 9828209)
- [linsidomine results in increased abundance of the compound] which results in increased apoptotic DNA fragmentation, in Cerebral Cortex, Neurons, Cells, Cultured (PMID 8731160)
- [linsidomine results in increased abundance of the compound] which results in increased apoptotic DNA fragmentation, in Kidney Glomerulus, Mesangial Cells, Cells, Cultured (PMID 8982730)
- the compound affects apoptotic DNA fragmentation, in Heart (PMID 10728388)
- the compound results in increased apoptotic DNA fragmentation, in Kidney Glomerulus, Mesangial Cells, Cells, Cultured (PMID 8982730)
- the compound results in increased apoptotic DNA fragmentation, in Liver, Cell Line, Tumor (PMID 9828209)
- [Nitroprusside results in increased abundance of the compound] which results in increased apoptotic DNA fragmentation, in Kidney Glomerulus, Mesangial Cells, Cells, Cultured (PMID 8982730)
- [Nitroprusside results in increased abundance of the compound] which results in increased apoptotic DNA fragmentation, in Kidney Glomerulus, Epithelial Cells, Cells, Cultured (PMID 8982730)
- [NOS2 protein results in increased abundance of the compound] which results in increased apoptotic DNA fragmentation, in Muscle, Smooth, Vascular, Cells, Cultured (PMID 9743513)
- [S-Nitrosoglutathione results in increased abundance of the compound] which results in increased apoptotic DNA fragmentation, in Cerebral Cortex, Neurons, Cells, Cultured (PMID 8731160)
- [S-Nitrosoglutathione results in increased abundance of the compound] which results in increased apoptotic DNA fragmentation, in Kidney Glomerulus, Mesangial Cells, Cells, Cultured (PMID 8982730)
- [S-Nitrosoglutathione results in increased abundance of the compound] which results in increased apoptotic DNA fragmentation, in Kidney Glomerulus, Epithelial Cells, Cells, Cultured (PMID 8982730)
- [S-Nitroso-N-Acetylpenicillamine results in increased abundance of the compound] which results in increased apoptotic DNA fragmentation, in Cerebral Cortex, Neurons, Cells, Cultured (PMID 8731160)
- [S-Nitroso-N-Acetylpenicillamine results in increased abundance of the compound] which results in increased apoptotic DNA fragmentation, in Kidney Glomerulus, Mesangial Cells, Cells, Cultured (PMID 8982730)
- [spermine nitric oxide complex results in increased abundance of the compound] which results in increased apoptotic DNA fragmentation, in Kidney Glomerulus, Mesangial Cells, Cells, Cultured (PMID 8982730)
- 1H-(1,2,4)oxadiazolo(4,3-a)quinoxalin-1-one inhibits the reaction [[FK 409 results in increased abundance of the compound] which results in increased apoptotic process], in Aorta, Endothelial Cells, Cells, Cultured (PMID 9888876)
- [2,2'-(hydroxynitrosohydrazono)bis-ethanamine results in increased abundance of the compound] which results in decreased apoptotic process, in Motor Neurons, Cells, Cultured (PMID 9570801)
- [2,2'-(hydroxynitrosohydrazono)bis-ethanamine results in increased abundance of the compound] which results in increased apoptotic process, in Liver, Cell Line, Tumor (PMID 9828209)
- [Desipramine results in decreased activity of SMPD1 protein] inhibits the reaction [the compound results in increased apoptotic process], in Aorta, Muscle, Smooth, Cell Line, Transformed (PMID 15040013)
- EDN1 protein inhibits the reaction [[FK 409 results in increased abundance of the compound] which results in increased apoptotic process], in Aorta, Endothelial Cells, Cells, Cultured (PMID 9888876)
- [FK 409 results in increased abundance of the compound] which results in increased apoptotic process, in Aorta, Endothelial Cells, Cells, Cultured (PMID 9888876)
- KT 5823 inhibits the reaction [[FK 409 results in increased abundance of the compound] which results in increased apoptotic process], in Aorta, Endothelial Cells, Cells, Cultured (PMID 9888876)
- [linsidomine results in increased abundance of the compound] which results in increased apoptotic process, in Cerebral Cortex, Neurons, Cells, Cultured (PMID 8731160)
- [linsidomine results in increased abundance of the compound] which results in increased apoptotic process, in Kidney Glomerulus, Mesangial Cells, Cells, Cultured (PMID 8982730)
- [Lipopolysaccharides results in increased abundance of the compound] which results in increased apoptotic process, in Pulmonary Artery, Muscle, Smooth, Vascular, Cells, Cultured (PMID 9758726)
- the compound affects apoptotic process, in Heart (PMID 10728388)
- the compound inhibits the reaction [FAS protein affects apoptotic process], in Hepatocytes, Cells, Cultured (PMID 9388267)
- the compound results in decreased apoptotic process, in Hepatocytes, Cells, Cultured (PMID 9388267)
- the compound results in increased apoptotic process, in Cells, Cultured, Myocytes, Smooth Muscle (PMID 9409811)
- the compound results in increased apoptotic process, in Aorta, Muscle, Smooth, Cell Line, Transformed (PMID 15040013)
- the compound results in increased apoptotic process, in Muscle, Skeletal, Myoblasts (PMID 8558170)
- the compound results in increased apoptotic process, in Kidney Glomerulus, Mesangial Cells, Cells, Cultured (PMID 8982730)
- the compound results in increased apoptotic process, in Pulmonary Artery, Muscle, Smooth, Vascular, Cells, Cultured (PMID 9758726)
- the compound results in increased apoptotic process, in Liver, Cell Line, Tumor (PMID 9828209)
- [Nitroprusside results in increased abundance of the compound] which results in increased apoptotic process, in Kidney Glomerulus, Mesangial Cells, Cells, Cultured (PMID 8982730)
- [Nitroprusside results in increased abundance of the compound] which results in increased apoptotic process, in Kidney Glomerulus, Epithelial Cells, Cells, Cultured (PMID 8982730)
- [NOS2 protein results in increased abundance of the compound] which results in increased apoptotic process, in Muscle, Smooth, Vascular, Cells, Cultured (PMID 9743513)
- S-ethyl glutathione inhibits the reaction [the compound results in increased apoptotic process], in Cells, Cultured, Myocytes, Smooth Muscle (PMID 9409811)
- [S-Nitrosoglutathione results in increased abundance of the compound] which results in increased apoptotic process, in Cerebral Cortex, Neurons, Cells, Cultured (PMID 8731160)
- [S-Nitrosoglutathione results in increased abundance of the compound] which results in increased apoptotic process, in Kidney Glomerulus, Mesangial Cells, Cells, Cultured (PMID 8982730)
- [S-Nitrosoglutathione results in increased abundance of the compound] which results in increased apoptotic process, in Kidney Glomerulus, Epithelial Cells, Cells, Cultured (PMID 8982730)
- [S-Nitroso-N-Acetylpenicillamine results in increased abundance of the compound] which results in increased apoptotic process, in Cerebral Cortex, Neurons, Cells, Cultured (PMID 8731160)
- [S-Nitroso-N-Acetylpenicillamine results in increased abundance of the compound] which results in increased apoptotic process, in Kidney Glomerulus, Mesangial Cells, Cells, Cultured (PMID 8982730)
- [S-Nitroso-N-Acetylpenicillamine results in increased abundance of the compound] which results in increased apoptotic process, in Pulmonary Artery, Muscle, Smooth, Vascular, Cells, Cultured (PMID 9758726)
- [S-Nitroso-N-Acetylpenicillamine results in increased secretion of the compound] which results in increased apoptotic process, in CD4-Positive T-Lymphocytes, Cell Line (PMID 9184692)
- [spermine nitric oxide complex results in increased abundance of the compound] which results in increased apoptotic process, in Kidney Glomerulus, Mesangial Cells, Cells, Cultured (PMID 8982730)
- [NOS2 protein results in increased abundance of the compound] which results in decreased cell cycle, in Muscle, Smooth, Vascular, Cells, Cultured (PMID 9743513)
- the compound deficiency inhibits the reaction [Testosterone inhibits the reaction [MBP protein results in increased cell population proliferation]], in Leukocytes, Mononuclear (PMID 18579221)
- [Ellagic Acid binds to the compound] which results in increased cellular detoxification of nitrogen compound, in PC12 Cells (PMID 25247703)
- [Aluminum Chloride results in decreased cellular nitric oxide homeostasis] which results in increased abundance of the compound, in Liver (PMID 35526705)
- [Aluminum Chloride results in decreased cellular nitric oxide homeostasis] which results in increased abundance of the compound, in Kidney (PMID 35526705)
- [Copper Sulfate results in decreased cellular nitric oxide homeostasis] which results in increased abundance of the compound, in Kidney (PMID 30431687)
- costus absolute inhibits the reaction [[cupric oxide analog results in decreased cellular nitric oxide homeostasis] which results in increased abundance of the compound], in Myocardium (PMID 36286243)
- [cupric oxide analog results in decreased cellular nitric oxide homeostasis] which results in increased abundance of the compound, in Myocardium (PMID 36286243)
- Curcumin analog inhibits the reaction [[Copper Sulfate results in decreased cellular nitric oxide homeostasis] which results in increased abundance of the compound], in Kidney (PMID 30431687)
- Curcumin inhibits the reaction [[Copper Sulfate results in decreased cellular nitric oxide homeostasis] which results in increased abundance of the compound], in Kidney (PMID 30431687)
- Deferoxamine inhibits the reaction [[Copper Sulfate results in decreased cellular nitric oxide homeostasis] which results in increased abundance of the compound], in Kidney (PMID 30431687)
- Melatonin promotes the reaction [Zinc Sulfate inhibits the reaction [[Aluminum Chloride results in decreased cellular nitric oxide homeostasis] which results in increased abundance of the compound]], in Liver (PMID 35526705)
- Melatonin promotes the reaction [Zinc Sulfate inhibits the reaction [[Aluminum Chloride results in decreased cellular nitric oxide homeostasis] which results in increased abundance of the compound]], in Kidney (PMID 35526705)
- Zinc Sulfate inhibits the reaction [[Aluminum Chloride results in decreased cellular nitric oxide homeostasis] which results in increased abundance of the compound], in Liver (PMID 35526705)
- Zinc Sulfate inhibits the reaction [[Aluminum Chloride results in decreased cellular nitric oxide homeostasis] which results in increased abundance of the compound], in Kidney (PMID 35526705)
- Zinc Sulfate promotes the reaction [Melatonin inhibits the reaction [[Aluminum Chloride results in decreased cellular nitric oxide homeostasis] which results in increased abundance of the compound]], in Liver (PMID 35526705)
- Zinc Sulfate promotes the reaction [Melatonin inhibits the reaction [[Aluminum Chloride results in decreased cellular nitric oxide homeostasis] which results in increased abundance of the compound]], in Kidney (PMID 35526705)
- [SB 203580 results in decreased cellular response to electrical stimulus] which results in decreased abundance of the compound, in Cerebral Cortex, Microglia, Cells, Cultured (PMID 26688329)
- [SB 203580 results in decreased cellular response to magnetism] which results in decreased abundance of the compound, in Cerebral Cortex, Microglia, Cells, Cultured (PMID 26688329)
- 1H-(1,2,4)oxadiazolo(4,3-a)quinoxalin-1-one inhibits the reaction [[Nitroprusside results in increased abundance of the compound] which results in increased chemical synaptic transmission], in Superior Cervical Ganglion (PMID 8894173)
- 1H-(1,2,4)oxadiazolo(4,3-a)quinoxalin-1-one inhibits the reaction [[S-Nitrosoglutathione results in increased abundance of the compound] which results in increased chemical synaptic transmission], in Superior Cervical Ganglion (PMID 8894173)
- [Nitroprusside results in increased abundance of the compound] which results in increased chemical synaptic transmission, in Superior Cervical Ganglion (PMID 8894173)
- [S-Nitrosoglutathione results in increased abundance of the compound] which results in increased chemical synaptic transmission, in Superior Cervical Ganglion (PMID 8894173)
- 2-(1',2',3',4'-tetrahydroxybutyl)thiazolidine-4-carboxylic acid inhibits the reaction [[Chlorodiphenyl (54% Chlorine) results in increased detection of oxidative stress] which results in increased abundance of the compound], in Testis (PMID 35822628)
- 5,7,3',4'-tetramethylluteolin inhibits the reaction [[lead acetate results in increased detection of oxidative stress] which results in increased abundance of the compound], in Cerebral Cortex (PMID 32208856)
- [Acrylamide results in increased detection of oxidative stress] which results in increased abundance of the compound, in Testis (PMID 38614435)
- allyl isothiocyanate inhibits the reaction [[Doxorubicin results in increased detection of oxidative stress] which results in increased abundance of the compound], in Heart (PMID 34635025)
- [[Aluminum Chloride results in increased abundance of Aluminum] which results in increased detection of oxidative stress] which results in increased abundance of the compound, in Brain (PMID 32959702)
- [[Aluminum co-treated with Lead co-treated with Mercury co-treated with Manganese co-treated with Selenium] results in increased detection of oxidative stress] which results in increased abundance of the compound, in Cerebral Cortex (PMID 37415728)
- [[Aluminum co-treated with Lead co-treated with Mercury co-treated with Manganese] results in increased detection of oxidative stress] which results in increased abundance of the compound, in Cerebellum (PMID 37415728)
- [[Aluminum co-treated with Lead co-treated with Mercury co-treated with Manganese] results in increased detection of oxidative stress] which results in increased abundance of the compound, in Cerebral Cortex (PMID 37415728)
- [Atrazine results in increased detection of oxidative stress] which results in increased abundance of the compound, in Mesencephalon (PMID 34624533)
- Berberine inhibits the reaction [[Mercuric Chloride results in increased detection of oxidative stress] which results in increased abundance of the compound], in Testis (PMID 33460233)
- [[Cadmium Chloride results in increased abundance of Cadmium] which results in increased detection of oxidative stress] which results in increased abundance of the compound, in Erythrocytes, Membranes (PMID 26089033)
- [[Cadmium Chloride results in increased abundance of Cadmium] which results in increased detection of oxidative stress] which results in increased abundance of the compound, in Serum (PMID 29527696)
- [Cadmium Chloride results in increased detection of oxidative stress] which results in increased abundance of the compound, in Cerebral Cortex (PMID 32392679)
- carbidopa, levodopa drug combination inhibits the reaction [[Rotenone affects detection of oxidative stress] which results in increased abundance of the compound], in Brain (PMID 34042043)
- [Chlorodiphenyl (54% Chlorine) results in increased detection of oxidative stress] which results in increased abundance of the compound, in Testis (PMID 35822628)

Compound: Nitric Oxide (MeSH D009569)
